Pathway figure: Canonical Wnt signalling pathway and its APC partner in colon cancer development
Paper: The canonical Wnt signalling pathway and its APC partner in colon cancer development. Jean Schneikert, et al. Gut. 2007 Mar;56(3):417-425. PMC1856802, F2
Candidate Homo sapiens genes, from OCR of the figure and alias matching: GSK3B, CTNNB1, APC

Caption: The Wnt pathway in the “off and on” states. Off: signalling is kept in an off state either in the absence of Wnt or when Wnt factors are prevented to bind to the membrane‐bound receptors Frizzled (Frz) and coreceptors low‐density lipoprotein receptor‐related protein (LRP). This is achieved either by the extracellular Wnt‐titrating inhibitors SFRPs (secreted Frz‐related peptides), WIF‐1 (Wnt inhibitory factor‐1) and Cerberus‐1(CER1), or by specific members of the Dickkopf (Dkk) family that stimulate the Kremen‐dependent endocytosis of LRP. In the cytoplasm, β‐catenin is tagged by phosphorylation (P) in the destruction complex containing the core components adenomatous polyposis coli (APC), axin/conductin and the kinases casein kinase 1 (CK1) and glycogen synthase kinase 3β (GSK3β). β‐Transducin repeat‐containing protein (βTrCP) targets phosphorylated β‐catenin to the proteasome where it is degraded. In the nucleus, the Wnt target genes are kept silent by the repressor Groucho interacting with DNA‐bound T cell factor (TCF). APC is thought to actively export β‐catenin. The inhibitors, inhibitor of β‐catenin (ICAT) and Chibby, can also repress β‐catenin activity in the nucleus. The occupancy of Frz and LRP by Wnt triggers the phosphorylation of the cytoplasmic tail of LRP by CK1 and GSK3β and the dishevelled (Dsh)‐dependent recruitment of axin on to phosphorylated LRP. In the nucleus, transcription of Wnt target genes is initiated by the displacement of Groucho, the interaction of β‐catenin with TCF and the recruitment of B cell lymphoma 9 (Bcl9), Pygopus, the mixed‐lineage leukaemia (MLL) methyltransferases, APC, C‐terminal‐binding protein (CtBP) and βTrCP.
